pathway: Brassinosteroid biosynthesis

ModelSEED model template for human. Each reaction is followed by the functional roles that bring it into a model.

NAD + Campest-4-en-3beta-ol <=> NADH + H+ + Campest-4-en-3-one (rxn07272; gapfilling)
NADPH + H+ + Campest-4-en-3-one <=> NADP + 5alpha-Campestan-3-one (rxn07273; conditional)
NADPH + O2 + H+ + 5alpha-Campestan-3-one <=> H2O + NADP + 22alpha-Hydroxy-5alpha-campestan-3-one (rxn07286; conditional)
NADPH + O2 + H+ + 22alpha-Hydroxy-5alpha-campestan-3-one => H2O + NADP + 3-Dehydro-6-deoxoteasterone (rxn21400; gapfilling)
O2 + 3-Dehydro-6-deoxoteasterone <=> H2O + 3-Dehydroteasterone (rxn07289; gapfilling)
O2 + 6-Deoxoteasterone <=> H2O + Teasterone (rxn07288; gapfilling)
3-epi-6-Deoxocathasterone => 2 H+ + 22alpha-Hydroxy-5alpha-campestan-3-one (rxn15702; gapfilling)
NADPH + H+ + 22alpha-Hydroxy-campest-4-en-3-one <=> NADP + 22alpha-Hydroxy-5alpha-campestan-3-one (rxn07280; conditional)
NADPH + O2 + H+ + Campest-4-en-3-one <=> H2O + NADP + 22alpha-Hydroxy-campest-4-en-3-one (rxn07285; conditional)
NADPH + O2 + H+ + 22alpha-Hydroxy-campest-4-en-3-one => H2O + NADP + (22R,23R)-22,23-Dihydroxy-campest-4-en-3-one (rxn15701; gapfilling)
2 H+ + (22R,23R)-22,23-Dihydroxy-campest-4-en-3-one <=> 3-Dehydro-6-deoxoteasterone (rxn15704; gapfilling)